# NEK11 (NIMA related kinase 11)

Organism: Homo sapiens
Source: iPTMnet

Substrates (phosphorylation sites) (1):
- CDC25A (cell division cycle 25A): S79 (neXtProt); S82 (neXtProt); S88 (neXtProt); S82 (SIGNOR); S88 (SIGNOR); S79 (UniProt); S82 (UniProt); S88 (UniProt); PMID 19734889
